lysosomal enzyme trafficking factor
KEGG ortholog K26747
Symbol: LYSET, TMEM251

Pathways:
Lysosome (map04142)

Diseases:
Ain-Naz type of dysostosis multiplex (H02729)

Functional classification:
KEGG Orthology (KO) > Brite Hierarchies > Protein families: genetic information processing > Membrane trafficking
Membrane trafficking > Endosome - Golgi transport > Others > Others

Genes in model organisms:
Homo sapiens (human): LYSET
Mus musculus (house mouse): Lyset
Rattus norvegicus (rat): Lyset
Danio rerio (zebrafish): lyset

Cross-references:
TC: 8.A.208.1

References:
Pechincha C et al. Lysosomal enzyme trafficking factor LYSET enables nutritional usage of extracellular proteins. Science 378:eabn5637 (2022) PMID:36074822
